Chlorophyll biosynthesis (light-independent) in Selaginella mollis (Spikemoss)

Class: Porphyrin-containing compound metabolism

Member: Light-independent protochlorophyllide reductase subunit B, gene chlB, UniProt P37856, EC 1.3.7.7
  chlorophyllide a + oxidized 2[4Fe-4S]-[ferredoxin] + 2 ADP + 2 phosphate = protochlorophyllide a + reduced 2[4Fe-4S]-[ferredoxin] + 2 ATP + 2 H2O [RHEA:28202]
  Cofactors: [4Fe-4S] cluster
  Location: Plastid, chloroplast
  Function: Component of the dark-operative protochlorophyllide reductase (DPOR) that uses Mg-ATP and reduced ferredoxin to reduce ring D of protochlorophyllide (Pchlide) to form chlorophyllide a (Chlide). This reaction is light-independent. The NB-protein (ChlN-ChlB) is the catalytic component of the complex (By similarity).
